Ligand: dorsomorphin
Type: synthetic organic

Targets:
AMP kinase (inhibitor, inhibition, selective; pIC50 7.4; human; PMID 20932747)
EPH receptor A2 [EPHA2] (inhibitor, inhibition; pIC50 8.0; human; PMID 20932747)
fms related receptor tyrosine kinase 1 [FLT1] (inhibitor, inhibition; pIC50 8.0; human; PMID 20932747)
fms related receptor tyrosine kinase 3 [FLT3] (inhibitor, inhibition; pIC50 9.0; human; PMID 20932747)
kinase insert domain receptor [KDR] (inhibitor, inhibition; pIC50 8.4; human; PMID 20932747)
LCK proto-oncogene, Src family tyrosine kinase [LCK] (inhibitor, inhibition; pIC50 7.8; human; PMID 20932747)
MAPK interacting serine/threonine kinase 1 [MKNK1] (inhibitor, inhibition; pIC50 8.0; human; PMID 20932747)
ribosomal protein S6 kinase A1 [RPS6KA1] (inhibitor, inhibition; pIC50 6.7; human; PMID 20932747)
SRC proto-oncogene, non-receptor tyrosine kinase [SRC] (inhibitor, inhibition; pIC50 8.7; human; PMID 20932747)